Reaction: S-adenosyl-L-homocysteine (MNXM1102167) + Elloramycin A (MNXM1364865) + H(+) (MNXM1) = S-adenosyl-L-methionine (MNXM1363767) + 12-demethyl-elloramycin (MNXM1368175)
Mass and charge balanced.
Compounds:
- S-adenosyl-L-homocysteine (MNXM1102167; chebi:57856), C14H20N6O5S, charge 0, SMILES NC1=NC=NC2=C1N=CN2[C@@H]1O[C@H](CSCC[C@H]([NH3+])C(=O)[O-])[C@@H](O)[C@H]1O
- Elloramycin A (MNXM1364865; seedM:cpd09134), C32H36O15, charge 0, SMILES COC(=O)C1=C(O[C@@H]2O[C@@H](C)[C@H](OC)[C@@H](OC)[C@H]2OC)C=C2C=C3C(=O)[C@@]4(O)C(=O)C(OC)CC(=O)[C@@]4(OC)C(=O)C3=C(O)C2=C1C
- H(+) (MNXM1; mnx:PROTON), H, charge 1, SMILES [H+]
- S-adenosyl-L-methionine (MNXM1363767; chebi:59789), C15H23N6O5S, charge 1, SMILES C[S+](CC[C@H]([NH3+])C(=O)[O-])C[C@H]1O[C@@H](N2C=NC3=C2N=CN=C3N)[C@H](O)[C@@H]1O
- 12-demethyl-elloramycin (MNXM1368175; seedM:cpd35322), C31H34O15, charge 0, SMILES COC(=O)C1=C(O[C@@H]2O[C@@H](C)[C@H](OC)[C@@H](OC)[C@H]2OC)C=C2C=C3C(=O)[C@@]4(O)C(=O)C(OC)CC(=O)[C@@]4(O)C(=O)C3=C(O)C2=C1C

The same reaction in each source database:
- ModelSEED: S-Adenosyl-L-methionine + 12-demethyl-elloramycin = S-Adenosyl-homocysteine + H+ + Elloramycin A

Names: ElmD

Source identifiers: ModelSEED rxn44490
MetaNetX MNXR196410
